Target: TNFRSF8
Organism: Homo sapiens
Identifier: P28908
Protein name: Tumor necrosis factor receptor superfamily member 8

Regulation collected from pathway and interaction resources:
TNFSF8 (Tumor necrosis factor ligand superfamily member 8) activates TNFRSF8 [CellChatDB, CellPhoneDB, CellTalkDB, DIP, DLRP, EMBRACE, Fantom5, Guide2Pharma, HPMR, HPRD, ICELLNET, KEGG, Kirouac2010, Ramilowski2015, STRING, UniProt, Wang, Wojtowicz2020, connectomeDB2020, iTALK, scConnect; PMID 11754357, 8391931, 10768840, 11239407, 118]
ALK (ALK tyrosine kinase receptor) acts on TNFRSF8 [HPRD, PhosphoPoint; PMID 10641597]
TNFSF12 (Tumor necrosis factor ligand superfamily member 12) acts on TNFRSF8 [CellTalkDB, UniProt; PMID 32196115]
FOSB+JUN complex induces transcription of TNFRSF8 [ExTRI, NTNU.Curated; PMID 12875982, 15920551, 17965727, 17973241]
FOSB+JUNB complex induces transcription of TNFRSF8 [ExTRI, NTNU.Curated; PMID 12875982, 15920551, 17965727, 17973241]
FOSB+JUND complex induces transcription of TNFRSF8 [ExTRI, NTNU.Curated; PMID 12875982, 15920551, 17965727, 17973241]
FOSL1+JUN complex induces transcription of TNFRSF8 [ExTRI, NTNU.Curated; PMID 12875982, 15920551, 17965727, 17973241]
FOSL1+JUNB complex induces transcription of TNFRSF8 [ExTRI, NTNU.Curated; PMID 12875982, 15920551, 17965727, 17973241]
FOSL1+JUND complex induces transcription of TNFRSF8 [ExTRI, NTNU.Curated; PMID 12875982, 15920551, 17965727, 17973241]
FOSL2+JUN complex induces transcription of TNFRSF8 [ExTRI, NTNU.Curated; PMID 12875982, 15920551, 17965727, 17973241]
FOSL2+JUNB complex induces transcription of TNFRSF8 [ExTRI, NTNU.Curated; PMID 12875982, 15920551, 17965727, 17973241]
FOSL2+JUND complex induces transcription of TNFRSF8 [ExTRI, NTNU.Curated; PMID 12875982, 15920551, 17965727, 17973241]
FOS+JUN complex induces transcription of TNFRSF8 [ExTRI, NTNU.Curated; PMID 12875982, 15920551, 17965727, 17973241]
FOS+JUNB complex induces transcription of TNFRSF8 [ExTRI, NTNU.Curated; PMID 12875982, 15920551, 17965727, 17973241]
FOS+JUND complex induces transcription of TNFRSF8 [ExTRI, NTNU.Curated; PMID 12875982, 15920551, 17965727, 17973241]
JUN complex induces transcription of TNFRSF8 [ExTRI, NTNU.Curated; PMID 12875982, 15920551, 17965727, 17973241]
JUNB complex induces transcription of TNFRSF8 [ExTRI, NTNU.Curated; PMID 12875982, 15920551, 17965727, 17973241]
JUNB+JUND complex induces transcription of TNFRSF8 [ExTRI, NTNU.Curated; PMID 12875982, 15920551, 17965727, 17973241]
JUND complex induces transcription of TNFRSF8 [ExTRI, NTNU.Curated; PMID 12875982, 15920551, 17965727, 17973241]
JUN+JUNB complex induces transcription of TNFRSF8 [ExTRI, NTNU.Curated; PMID 12875982, 15920551, 17965727, 17973241]
JUN+JUND complex induces transcription of TNFRSF8 [ExTRI, NTNU.Curated; PMID 12875982, 15920551, 17965727, 17973241]
JUNB (Transcription factor JunB) induces transcription of TNFRSF8 [ExTRI, NTNU.Curated, ReMap, DoRothEA confidence D; PMID 12875982, 15920551, 17965727]
SP1 (Transcription factor Sp1) induces transcription of TNFRSF8 [ExTRI, GEREDB, RegNetwork, TFactS, TRED, TRRD, DoRothEA confidence A; PMID 10793083, 11004694, 12875982]
JUN (Transcription factor Jun) induces transcription of TNFRSF8 [NTNU.Curated, RegNetwork, TRED, DoRothEA confidence D; PMID 12875982, 17973241]
AR (Androgen receptor) regulates transcription of TNFRSF8 [HTRIdb; PMID 20610535]
ESR2 (Estrogen receptor beta) regulates transcription of TNFRSF8 [PAZAR; PMID 21235772]
ETS1 (Protein C-ets-1) induces transcription of TNFRSF8 [DoRothEA-A, PAZAR, RegNetwork, TRED, DoRothEA confidence A; PMID 20019798]
FOXP3 (Forkhead box protein P3) regulates transcription of TNFRSF8 [HTRIdb; PMID 20554955]
MYC (Myc proto-oncogene protein) induces transcription of TNFRSF8 [DoRothEA-A, HTRI, HTRIdb, JASPAR, RegNetwork, TRED, DoRothEA confidence A; PMID 12695333]
SMARCA4 (SWI/SNF-related matrix-associated actin-dependent regulator of chromatin subfamily A member 4) regulates transcription of TNFRSF8 [PAZAR; PMID 19505939]
YY1 (Transcriptional repressor protein YY1) induces transcription of TNFRSF8 [ExTRI, NTNU.Curated; PMID 17973241]
Transcription factors without a cited paper, each regulates transcription of TNFRSF8: STAT1 [PAZAR, RegNetwork, TRED, DoRothEA confidence A]
Small molecules without a cited paper, each acts on TNFRSF8: 457193 [CancerDrugsDB]
Binding partners, no direction known: TNFRSF8 [HINT, HPRD, InnateDB; PMID 10518213, 11971184, 12557237]; TRAF1 [ELM, HINT, HPRD, InnateDB, LMPID, Lit-BM-17, SPIKE; PMID 10518213, 8662842, 9168896, 33961781, 8627180, 8943059, 16713569]; TRAF2 [BioGRID, ELM, HINT, HPRD, InnateDB, LMPID, Lit-BM-17, NetPath, SPIKE; PMID 11971184, 10518213, 8662842, 9168896, 15093542, 33961781, 8999898, 8627180, 8943059, 9353251, 10860854, 16713569]; TRAF3 [HINT, HPRD, InnateDB, LMPID, Lit-BM-17; PMID 33961781, 8662842, 9168896, 8943059]; TRAF5 [HINT, HPRD, InnateDB; PMID 11971184, 8999898, 9511754]

Intercellular roles and location: adhesion, cell adhesion, cell surface, cell surface ligand, extracellular, intracellular, plasma membrane, plasma membrane transmembrane, receptor, transmembrane, transmembrane predicted
NetPath pathways: Tumor necrosis factor (TNF) alpha